7-hydroxy-bacteriochlorophyllide-d (cpd36568) in ModelSEED biochemistry

formula C33H30MgN4O5R3, charge -1; SMILES *Cc1c2c3[n]4c1=CC1=[N]5->[Mg]46<-[N]4=C(C=3CC2=O)[C@@H](CCC(=O)[O-])[C@H](C)C4=Cc2c(C)c(C(C)O)c([n]26)C=C5C(CO)=C1CC(*)*

Synonyms: a 71-hydroxybacteriochlorophyllide d

MetaCyc 7-hydroxy-bacteriochlorophyllide-d

Formed in:
- H2O + S-Adenosyl-L-methionine + Bacteriochlorophyllide-d <=> L-Methionine + H+ + 5'-Deoxyadenosine + 7-hydroxy-bacteriochlorophyllide-d (rxn46157)
Consumed in:
- H2O + S-Adenosyl-L-methionine + 7-hydroxy-bacteriochlorophyllide-d <=> L-Methionine + H+ + 5'-Deoxyadenosine + 7-dihydroxy-bacteriochlorophyllide-d (rxn42273)